Bedaquiline Drug Metabolism (SMP0130853, PW132521)

Organism: Homo sapiens
Category: Metabolite Pathway / Metabolic

Summary:
Bedaquiline is a drug that is not metabolized by the human body as determined by current research and biotransformer analysis. Bedaquiline passes through the liver and is then excreted from the body mainly through the kidney.

Proteins:
Solute carrier organic anion transporter family member 1B1 (SLCO1B1, Q9Y6L6)

Compounds and other labels in the diagram:
Liver

References:
PMID 29126136, PMID 10358072, PMID 10601278, PMID 10644574